Left side:
- a ganglioside GT3 (d18:1(4E)) [α-N-acetylneuraminosyl-(2→8)-α-N-acetylneuraminosyl-(2→8)-α-N-acetylneuraminosyl-(2→3)-β-D-galactosyl-(1→4)-β-D-glucosyl-(1↔1')-N-acylsphingosine(3−)]: CHEBI:78438; formula C64H104N4O37R, charge -3; SMILES *C(=O)N[C@@H](CO[C@@H]1O[C@H](CO)[C@@H](O[C@@H]2O[C@H](CO)[C@H](O)[C@H](O[C@]3(C(=O)[O-])C[C@H](O)[C@@H](NC(C)=O)[C@H]([C@H](O)[C@@H](CO)O[C@]4(C(=O)[O-])C[C@H](O)[C@@H](NC(C)=O)[C@H]([C@H](O)[C@@H](CO)O[C@]5(C(=O)[O-])C[C@H](O)[C@@H](NC(C)=O)[C@H]([C@H](O)[C@H](O)CO)O5)O4)O3)[C@H]2O)[C@H](O)[C@H]1O)[C@H](O)/C=C/CCCCCCCCCCCCC
- acetyl-CoA [acetyl-CoA(4−)]: CHEBI:57288; formula C23H34N7O17P3S, charge -4; SMILES CC(=O)SCCNC(=O)CCNC(=O)[C@H](O)C(C)(C)COP(=O)([O-])OP(=O)([O-])OC[C@H]1O[C@@H](n2cnc3c(N)ncnc32)[C@H](O)[C@@H]1OP(=O)([O-])[O-]
Right side:
- a ganglioside Ac-O-7-GT3(d18:1(4E)) [N-acetyl-7-O-acetylneuraminosyl-(2→8)-α-N-acetylneuraminosyl-(2→8)-α-N-acetylneuraminosyl-(2→3)-β-D-galactosyl-(1→4)-β-D-glucosyl-(1↔1)-ceramide(d18:1(4E))(3−)]: CHEBI:230526; formula C66H106N4O38R, charge -3; SMILES *C(=O)N[C@@H](CO[C@@H]1O[C@H](CO)[C@@H](O[C@@H]2O[C@H](CO)[C@H](O)[C@H](O[C@]3(C(=O)[O-])C[C@H](O)[C@@H](NC(C)=O)[C@H]([C@H](O)[C@@H](CO)O[C@]4(C(=O)[O-])C[C@H](O)[C@@H](NC(C)=O)[C@H]([C@H](O)[C@@H](CO)O[C@]5(C(=O)[O-])C[C@H](O)[C@@H](NC(C)=O)[C@H]([C@H](OC(C)=O)[C@H](O)CO)O5)O4)O3)[C@H]2O)[C@H](O)[C@H]1O)[C@H](O)/C=C/CCCCCCCCCCCCC
- CoA [coenzyme A(4−)]: CHEBI:57287; formula C21H32N7O16P3S, charge -4; SMILES CC(C)(COP(=O)([O-])OP(=O)([O-])OC[C@H]1O[C@@H](n2cnc3c(N)ncnc32)[C@H](O)[C@@H]1OP(=O)([O-])[O-])[C@@H](O)C(=O)NCCC(=O)NCCS
Reaction SMILES (left to right): *C(=O)N[C@@H](CO[C@@H]1O[C@H](CO)[C@@H](O[C@@H]2O[C@H](CO)[C@H](O)[C@H](O[C@]3(C(=O)[O-])C[C@H](O)[C@@H](NC(C)=O)[C@]([H])([C@H](O)[C@@H](CO)O[C@]4(C(=O)[O-])C[C@H](O)[C@@H](NC(C)=O)[C@]([H])([C@H](O)[C@@H](CO)O[C@]5(C(=O)[O-])C[C@H](O)[C@@H](NC(C)=O)[C@]([H])([C@H](O)[C@H](O)CO)O5)O4)O3)[C@H]2O)[C@H](O)[C@H]1O)[C@H](O)/C=C/CCCCCCCCCCCCC.CC(=O)SCCNC(=O)CCNC(=O)[C@H](O)C(C)(C)COP(=O)([O-])OP(=O)([O-])OC[C@H]1O[C@@H](N2C=NC3=C2N=CN=C3N)[C@H](O)[C@@H]1OP(=O)([O-])[O-]>>*C(=O)N[C@@H](CO[C@@H]1O[C@H](CO)[C@@H](O[C@@H]2O[C@H](CO)[C@H](O)[C@H](O[C@]3(C(=O)[O-])C[C@H](O)[C@@H](NC(C)=O)[C@]([H])([C@H](O)[C@@H](CO)O[C@]4(C(=O)[O-])C[C@H](O)[C@@H](NC(C)=O)[C@]([H])([C@H](O)[C@@H](CO)O[C@]5(C(=O)[O-])C[C@H](O)[C@@H](NC(C)=O)[C@]([H])([C@H](OC(C)=O)[C@H](O)CO)O5)O4)O3)[C@H]2O)[C@H](O)[C@H]1O)[C@H](O)/C=C/CCCCCCCCCCCCC.CC(C)(COP(=O)([O-])OP(=O)([O-])OC[C@H]1O[C@@H](N2C=NC3=C2N=CN=C3N)[C@H](O)[C@@H]1OP(=O)([O-])[O-])[C@@H](O)C(=O)NCCC(=O)NCCS
Status: preliminary, chemically balanced.

These participants make up RHEA:79763: a ganglioside GT3 (d18:1(4E)) + acetyl-CoA = a ganglioside Ac-O-7-GT3(d18:1(4E)) + CoA
Comment: child reaction of RHEA:79583, where the sphingoid base is represented by sphingosine (d18:1(4E)) which is the most prevalent sphingoid base in human
Specific form of: a ganglioside GT3 + acetyl-CoA = a ganglioside Ac-O-7-GT3 + CoA (RHEA:79583)
